Organism: Homo sapiens

Regulation collected from pathway and interaction resources:
Signalling regulators without a cited paper, each inhibits [this gene product]: ERBB3 [Wang]
Binding partners, no direction known: GOPC [HPRD, Lit-BM-17; PMID 12885772]

Intercellular roles and location: cell surface, extracellular, intracellular, ligand, plasma membrane, plasma membrane transmembrane, secreted, transmembrane, transmembrane predicted

Target: CSPG5
Identifier: O95196
Protein name: Chondroitin sulfate proteoglycan 5